# Procaine hydrochloride (JP18/USP)
KEGG drug D00740
Also called: Novocain (TN)

Properties:
Formula: C13H20N2O2. HCl
Exact mass: 272.1292
Mol weight: 272.77

Efficacy:
Anesthetic (local)

Targets:
SCN1A
SCN2A
SCN3A
SCN4A
SCN5A
SCN8A
SCN9A
SCN10A
SCN11A

Pathways of the targets:
Dopaminergic synapse (hsa04728)

Class:
Neuropsychiatric agent
DG02030  Anesthetics
DG01675  Local anesthetic
DG01674  Esterified local anesthetic

Classification:
Anatomical Therapeutic Chemical (ATC) classification > C CARDIOVASCULAR SYSTEM > C05 VASOPROTECTIVES > C05A AGENTS FOR TREATMENT OF HEMORRHOIDS AND ANAL FISSURES FOR TOPICAL USE > C05AD Local anesthetics > C05AD05 Procaine
Anatomical Therapeutic Chemical (ATC) classification > N NERVOUS SYSTEM > N01 ANESTHETICS > N01B ANESTHETICS, LOCAL > N01BA Esters of aminobenzoic acid > N01BA02 Procaine
Anatomical Therapeutic Chemical (ATC) classification > S SENSORY ORGANS > S01 OPHTHALMOLOGICALS > S01H LOCAL ANESTHETICS > S01HA Local anesthetics > S01HA05 Procaine
Therapeutic category of drugs in Japan > 1  Agents affecting nervous system and sensory organs > 12  Agents affecting peripheral nervous system > 121  Local anesthetics > 1211  Aminobenzoate alkamine esters
Classification of Japanese OTC drugs > Agents for  urogenital organs and anus > 30 Hemorrhoid drugs for external use
Risk category of Japanese OTC drugs > Second-class OTC drugs > Inorganic and organic chemicals > Procaine
Drug groups > Neuropsychiatric agent > DG02030  Anesthetics > DG01675  Local anesthetic > DG01674  Esterified local anesthetic > DG00298  Procaine
Target-based classification of drugs > Ion channels > Voltage-gated ion channels > Sodium channels > SCN1A
Target-based classification of drugs > Ion channels > Voltage-gated ion channels > Sodium channels > SCN2A
Target-based classification of drugs > Ion channels > Voltage-gated ion channels > Sodium channels > SCN3A
Target-based classification of drugs > Ion channels > Voltage-gated ion channels > Sodium channels > SCN4A
Target-based classification of drugs > Ion channels > Voltage-gated ion channels > Sodium channels > SCN5A
Target-based classification of drugs > Ion channels > Voltage-gated ion channels > Sodium channels > SCN8A
Target-based classification of drugs > Ion channels > Voltage-gated ion channels > Sodium channels > SCN9A
Target-based classification of drugs > Ion channels > Voltage-gated ion channels > Sodium channels > SCN10A
Target-based classification of drugs > Ion channels > Voltage-gated ion channels > Sodium channels > SCN11A
Drugs listed in the Japanese Pharmacopoeia > Chemicals

Comment:
Ester-type
Same as: C07894
Therapeutic category: 1211
ATC code: C05AD05 N01BA02 S01HA05
Chemical structure group: DG00298
Product (DG00298): D00740<JP>

Cross-references:
CAS: 51-05-8
PubChem: 7847805
LigandBox: D00740
NIKKAJI: J99.319K
